Organism: Mus musculus

Ligands in cell-cell communication lists:
- Rims1 (Regulating synaptic membrane exocytosis protein 1): listed by Cain 2020, LIANA mouse consensus, Skelly 2018

Receptor: Slc18a3
Protein name: Vesicular acetylcholine transporter